Functional roles, each with the reactions it catalyses.

Aspartate aminotransferase (EC 2.6.1.1)
  2-Oxoglutarate + L-Aspartate <=> L-Glutamate + Oxaloacetate (rxn00260)
  2-Oxoglutarate + L-Tyrosine <=> L-Glutamate + p-hydroxyphenylpyruvate (rxn00527)
  2-Oxoglutarate + 4-Hydroxy-L-glutamate <=> L-Glutamate + 4-Hydroxy-2-oxoglutarate (rxn02339)
IMP cyclohydrolase (EC 3.5.4.10)
  H2O + IMP => FAICAR (rxn00832)
  10-Formyltetrahydrofolate + AICAR <=> Tetrahydrofolate + FAICAR (rxn03137)
Phosphoribosylaminoimidazolecarboxamide formyltransferase (EC 2.1.2.3)
  H2O + IMP => FAICAR (rxn00832)
  10-Formyltetrahydrofolate + AICAR <=> Tetrahydrofolate + FAICAR (rxn03137)
D-3-phosphoglycerate dehydrogenase (EC 1.1.1.95)
  NAD + 3-Phosphoglycerate <=> NADH + H+ + 3-Phosphonooxypyruvate (rxn01101)
Acyl-phosphate:glycerol-3-phosphate O-acyltransferase PlsY
  Glycerol-3-phosphate + Dodecanoyl-ACP <=> ACP + 1-dodecanoyl-sn-glycerol 3-phosphate (rxn08546)
  Glycerol-3-phosphate + Myristoyl-ACP <=> ACP + 1-tetradecanoyl-sn-glycerol 3-phosphate (rxn08547)
  2 H+ + Glycerol-3-phosphate + Tetradecenoyl-ACP <=> ACP + 1-tetradec-7-enoyl-sn-glycerol 3-phosphate (rxn08548)
  2 H+ + Glycerol-3-phosphate + Palmitoyl-ACP <=> ACP + 1-hexadecanoyl-sn-glycerol 3-phosphate (rxn08549)
  2 H+ + Glycerol-3-phosphate + Hexadecenoyl-ACP <=> ACP + 1-hexadec-9-enoyl-sn-glycerol 3-phosphate (rxn08550)
  H+ + Glycerol-3-phosphate + Octadecanoyl-ACP <=> ACP + 1-octadecanoyl-sn-glycerol 3-phosphate (rxn08551)
  2 H+ + Glycerol-3-phosphate + Octadecenoyl-ACP <=> ACP + 1-octadec-11-enoyl-sn-glycerol 3-phosphate (rxn08552)
  H+ + Glycerol-3-phosphate + Palmitoyl-CoA <=> CoA + 1-hexadecanoyl-sn-glycerol 3-phosphate (rxn10202)
  Glycerol-3-phosphate + Myristoyl-CoA <=> CoA + 1-tetradecanoyl-sn-glycerol 3-phosphate (rxn10203)
  Glycerol-3-phosphate + strcoa <=> CoA + 1-octadecanoyl-sn-glycerol 3-phosphate (rxn10204)
  Glycerol-3-phosphate + fa11coa <=> CoA + 1-isoheptadecanoyl-sn-glycerol 3-phosphate (rxn10205)
  Glycerol-3-phosphate + fa12coa <=> CoA + 1-anteisoheptadecanoyl-sn-glycerol 3-phosphate (rxn10206)
  Glycerol-3-phosphate + fa1coa <=> CoA + 1-isotetradecanoyl-sn-glycerol 3-phosphate (rxn10207)
  Glycerol-3-phosphate + fa3coa <=> CoA + 1-isopentadecanoyl-sn-glycerol 3-phosphate (rxn10208)
  Glycerol-3-phosphate + fa4coa <=> CoA + 1-anteisopentadecanoyl-sn-glycerol 3-phosphate (rxn10209)
  Glycerol-3-phosphate + fa6coa <=> CoA + 1-isohexadecanoyl-sn-glycerol 3-phosphate (rxn10210)
Phosphate:acyl-ACP acyltransferase PlsX
  Glycerol-3-phosphate + Dodecanoyl-ACP <=> ACP + 1-dodecanoyl-sn-glycerol 3-phosphate (rxn08546)
  Glycerol-3-phosphate + Myristoyl-ACP <=> ACP + 1-tetradecanoyl-sn-glycerol 3-phosphate (rxn08547)
  2 H+ + Glycerol-3-phosphate + Tetradecenoyl-ACP <=> ACP + 1-tetradec-7-enoyl-sn-glycerol 3-phosphate (rxn08548)
  2 H+ + Glycerol-3-phosphate + Palmitoyl-ACP <=> ACP + 1-hexadecanoyl-sn-glycerol 3-phosphate (rxn08549)
  2 H+ + Glycerol-3-phosphate + Hexadecenoyl-ACP <=> ACP + 1-hexadec-9-enoyl-sn-glycerol 3-phosphate (rxn08550)
  H+ + Glycerol-3-phosphate + Octadecanoyl-ACP <=> ACP + 1-octadecanoyl-sn-glycerol 3-phosphate (rxn08551)
  2 H+ + Glycerol-3-phosphate + Octadecenoyl-ACP <=> ACP + 1-octadec-11-enoyl-sn-glycerol 3-phosphate (rxn08552)
  H+ + Glycerol-3-phosphate + Palmitoyl-CoA <=> CoA + 1-hexadecanoyl-sn-glycerol 3-phosphate (rxn10202)
  Glycerol-3-phosphate + Myristoyl-CoA <=> CoA + 1-tetradecanoyl-sn-glycerol 3-phosphate (rxn10203)
  Glycerol-3-phosphate + strcoa <=> CoA + 1-octadecanoyl-sn-glycerol 3-phosphate (rxn10204)
  Glycerol-3-phosphate + fa11coa <=> CoA + 1-isoheptadecanoyl-sn-glycerol 3-phosphate (rxn10205)
  Glycerol-3-phosphate + fa12coa <=> CoA + 1-anteisoheptadecanoyl-sn-glycerol 3-phosphate (rxn10206)
  Glycerol-3-phosphate + fa1coa <=> CoA + 1-isotetradecanoyl-sn-glycerol 3-phosphate (rxn10207)
  Glycerol-3-phosphate + fa3coa <=> CoA + 1-isopentadecanoyl-sn-glycerol 3-phosphate (rxn10208)
  Glycerol-3-phosphate + fa4coa <=> CoA + 1-anteisopentadecanoyl-sn-glycerol 3-phosphate (rxn10209)
  Glycerol-3-phosphate + fa6coa <=> CoA + 1-isohexadecanoyl-sn-glycerol 3-phosphate (rxn10210)

These steps belong to the SEED subsystem ZZ gjo scratch.
Class: Experimental Subsystems